Il18bp
Organism: Mus musculus
Protein name: Interleukin-18-binding protein

Ligands in cell-cell communication lists:
1. Il18 (Interleukin-18): listed by CellTalkDB, LIANA mouse consensus, OmniPath ligrecextra; PMID 24115947, 11907126, 12381835, 18203261, 11278524, 35398099, 10023777, 10094485, 10655506